LOXL3 (Homo sapiens): relations recorded in PhosphoSitePlus

LOXL3 has its phosphorylation controlled by AK2 [PMID 37253718].